Reaction: Phospho heptosyl heptosyl kdo2 lipidA (MNXM1093973) + ADP-L-glycero-beta-D-manno-heptose (MNXM1108522) = ADP (MNXM40333) + inner core oligosaccharide-lipid A (MNXM56168)
Not balanced or not checked.
Compounds:
- Phospho heptosyl heptosyl kdo2 lipidA (MNXM1093973; biggM:phhlipaA)
- ADP-L-glycero-beta-D-manno-heptose (MNXM1108522; chebi:61506), C17H25N5O16P2, charge -2, SMILES NC1=C2N=CN([C@@H]3O[C@H](COP(=O)([O-])OP(=O)([O-])O[C@@H]4O[C@H]([C@@H](O)CO)[C@@H](O)[C@H](O)[C@@H]4O)[C@@H](O)[C@H]3O)C2=NC=N1
- ADP (MNXM40333; chebi:456216), C10H12N5O10P2, charge -3, SMILES NC1=NC=NC2=C1N=CN2[C@@H]1O[C@H](COP(=O)([O-])OP(=O)([O-])[O-])[C@@H](O)[C@H]1O
- inner core oligosaccharide-lipid A (MNXM56168; metacycM:CPD0-2238), C131H231N2O60P3, charge -8, SMILES CCCCCCCCCCCCCC(=O)O[C@H](CCCCCCCCCCC)CC(=O)O[C@@H]1[C@@H](NC(=O)C[C@@H](CCCCCCCCCCC)OC(=O)CCCCCCCCCCC)[C@H](OC[C@H]2O[C@H](OP(=O)([O-])[O-])[C@H](NC(=O)C[C@H](O)CCCCCCCCCCC)[C@@H](OC(=O)C[C@H](O)CCCCCCCCCCC)[C@@H]2O)O[C@H](CO[C@]2(C(=O)[O-])C[C@@H](O[C@]3(C(=O)[O-])C[C@@H](O)[C@@H](O)[C@@H]([C@H](O)CO)O3)[C@@H](O[C@H]3O[C@H]([C@@H](O)CO)[C@@H](O)[C@H](O[C@@H]4O[C@H]([C@H](O)CO[C@H]5O[C@H]([C@@H](O)CO)[C@@H](O)[C@H](O)[C@@H]5O)[C@@H](OP(=O)([O-])[O-])[C@H](O)[C@@H]4O)[C@@H]3O)[C@@H]([C@H](O)CO)O2)[C@H]1OP(=O)([O-])[O-]

The same reaction in each source database:
- BiGG: ADP C10H12N5O10P2 + H+ + Heptosyl-phospho-heptosyl-heptosyl-kdo2-lipidA = ADP-L-glycero-D-manno-heptose + Phospho heptosyl heptosyl kdo2 lipidA C124H199N2O54P3

Names: heptosyltransferase III LPS core synthesis

Source identifiers: BiGG HEPTA3
MetaNetX MNXR158144
